MNXR180386: Phosphopyruvate hydratase

Reaction: 2-Phosphoglycerate (MNXM481217) = phosphoenolpyruvate (MNXM73)
Not balanced or not checked.
EC numbers: 4.2.1.11 (phosphopyruvate hydratase)

The same reaction in each source database:
- ModelSEED rxn33849 (Phosphopyruvate hydratase; JM_Cre_29): 2-Phosphoglycerate = Phosphoenolpyruvate
